Mechanisms or pathways associated with sepsis-induced ALI
Mechanisms of Sepsis-Induced Acute Lung Injury and Advancements of Natural Small Molecules in Its Treatment. Yaxi Xu, et al. Pharmaceuticals (Basel). 2024 Apr;17(4). PMC11054595, F2

The mechanisms or pathways associated with sepsis-induced ALI. Uncontrolled infectious inflammation in areas such as the lungs, skin, or small intestine can precipitate sepsis, which, in turn, may lead to varying degrees of tissue and organ loss, including lung injury. One significant pathway affected is the AMPK/PPARγ pathway; its down-regulation leads to the decreased activation of Nrf2, further diminishing the antioxidant response. Consequently, this affects the expression of antioxidant enzymes such as SOD and CAT, impairing the ability to scavenge free radicals. The compromised state of the AMPK/PPARγ pathway in sepsis renders cells more vulnerable to oxidative damage and inflammatory responses due to insufficient antioxidant defense capabilities. Additionally, the activation of the PI3K/TLR4 pathway facilitates the activation of NF-κB, resulting in the up-regulation of inflammation-related genes. NF-κB plays a crucial role in the regulation of the inflammatory response. Concurrently, activating the PI3K/TLR4 signaling pathway stimulates the MAPK pathway, including JNK, p38, and ERK. These pathways elevate inflammatory mediators like TNF-α and iNOS, further exacerbating the inflammatory response

Automatic matches of the figure's words to Homo sapiens gene names (unchecked): MYD88, TLR4, AQP1, BAX, CAT
